# 4-(3-Hydroxy-2-naphthyl)-2-oxobut-3-enoic acid + 2 H2O <=> 3-Hydroxy-2-naphthoate + Pyruvate
KEGG reaction R07692

Equation
4-(3-Hydroxy-2-naphthyl)-2-oxobut-3-enoic acid + 2 H2O <=> 3-Hydroxy-2-naphthoate + Pyruvate

Compounds
* H2O (C00001, H2O)
* Pyruvate (C00022, C3H4O3)
* 4-(3-Hydroxy-2-naphthyl)-2-oxobut-3-enoic acid (C16210, C14H10O4)
* 3-Hydroxy-2-naphthoate (C16212, C11H8O3)

Substrate-product pairs
* 4-(3-Hydroxy-2-naphthyl)-2-oxobut-3-enoic acid / 3-Hydroxy-2-naphthoate (RC00494)
* Pyruvate / 4-(3-Hydroxy-2-naphthyl)-2-oxobut-3-enoic acid (RC00936)

Pathways
* Polycyclic aromatic hydrocarbon degradation (map00624)
* Metabolic pathways (map01100)
* Microbial metabolism in diverse environments (map01120)

Comment
* multi-step reaction (possibly similar to R05136+R02941)
* incomplete reaction (unidentified acceptor)
